isohexenylglutaconyl-CoA hydratase
KEGG ortholog K13779
Symbol: atuE
EC: 4.2.1.57

[Reactions catalysed]
  3-Hydroxy-3-(4-methylpent-3-en-1-yl)glutaryl-CoA <=> 3-(4-Methylpent-3-en-1-yl)pent-2-enedioyl-CoA + H2O (R03493)

[Pathways]
  Pinene, camphor and geraniol degradation (map00907)
  Microbial metabolism in diverse environments (map01120)

[Functional classification]
  Enzymes > 4. Lyases > 4.2  Carbon-oxygen lyases > 4.2.1  Hydro-lyases > 4.2.1.57  isohexenylglutaconyl-CoA hydratase

[Genes in model organisms]
  Pseudomonas aeruginosa PAO1: atuE

[Cross-references]
  COG: COG1024
  GO: 0050005

[References]
  Forster-Fromme K et al. Identification of genes and proteins necessary for catabolism of acyclic terpenes and leucine/isovalerate in Pseudomonas aeruginosa. Appl Environ Microbiol 72:4819-28 (2006) doi:10.1128/AEM.00853-06
